MNXR104728: tetra-acyl trehalose sulfate (sulfolipid-1) synthesis

Reaction: hexadecanoate (MNXM108) + 2-O-sulfo-alpha,alpha-trehalose (MNXM40917) + Hepta-methyl triacontanoic acid (C30:0, plus 7 methyl branches) (MNXM4611) + 2 Octa-methyl tetracontatricosanoic acid (C34:0, 8 methyl-branched carbons) (MNXM4754) = sulfolipid I (MNXM83045) + 4 H2O (WATER)
Not balanced or not checked.
Compounds:
- hexadecanoate (MNXM108; chebi:7896), C16H31O2, charge -1, SMILES CCCCCCCCCCCCCCCC(=O)[O-]
- 2-O-sulfo-alpha,alpha-trehalose (MNXM40917; chebi:60091), C12H21O14S, charge -1, SMILES O=S(=O)([O-])O[C@H]1[C@@H](O[C@H]2O[C@H](CO)[C@@H](O)[C@H](O)[C@H]2O)O[C@H](CO)[C@@H](O)[C@@H]1O
- Hepta-methyl triacontanoic acid (C30:0, plus 7 methyl branches) (MNXM4611; biggM:hpmtria)
- Octa-methyl tetracontatricosanoic acid (C34:0, 8 methyl-branched carbons) (MNXM4754; biggM:omtta)
- sulfolipid I (MNXM83045; chebi:26828), C148H286O20S, charge 0, SMILES CCCCCCCCCCCCCCCC[C@H](C)C[C@H](C)C[C@H](C)C[C@H](C)C[C@H](C)C[C@H](C)C[C@H](C)C[C@H](C)C(=O)OC[C@H]1O[C@H](O[C@H]2O[C@H](COC(=O)[C@@H](C)C[C@@H](C)C[C@@H](C)C[C@@H](C)C[C@@H](C)C[C@@H](C)C[C@@H](C)C[C@@H](C)[C@H](O)CCCCCCCCCCCCCCC)[C@@H](O)[C@H](O)[C@H]2OS(=O)(=O)O)[C@H](OC(=O)CCCCCCCCCCCCCCC)[C@@H](OC(=O)[C@@H](C)C[C@@H](C)C[C@@H](C)C[C@@H](C)C[C@@H](C)C[C@@H](C)C[C@@H](C)C[C@@H](C)[C@H](O)CCCCCCCCCCCCCCC)[C@@H]1O
- H2O (WATER; mnx:WATER), H2O, charge 0, SMILES [H]O[H]

The same reaction in each source database:
- BiGG TATSO: 4 H2O H2O + Sulfonated tetra-acyl trehalose = 4 H+ + Hexadecanoate (n-C16:0) + Hepta-methyl triacontanoic acid (C30:0, plus 7 methyl branches) + 2 Octa-methyl tetracontatricosanoic acid (C34:0, 8 methyl-branched carbons) + Trehalose 2 sulfate
- ModelSEED rxn10742 (tetra-acyl trehalose sulfate (sulfolipid-1) synthesis; TATSO): 4 H+ + Palmitate + hepta-methyl triacontanoic acid (C30:0, plus 7 methyl branches) + 2 octa-methyl tetracontatricosanoic acid (C34:0, 8 methyl-branched carbons) + trehalose 2 sulfate = 4 H2O + sulfonated tetra-acyl trehalose
